Source: MetaCyc pathway diagram

Processes:
1. H2O + coniferin => D-glucopyranose + coniferyl alcohol
   catalysed by: coniferin β-glucosidase (inhibited by D-glucono-1,5-lactone); coniferin β-glucosidase (glucosidase subunit I, glucosidase subunit II); coniferin β-glucosidase
2. coniferyl alcohol + UDP-α-D-glucose => coniferin + UDP + H+
   catalysed by: UDPG:coniferyl alcohol glucosyltransferase; UDPG:coniferyl alcohol glucosyltransferase [cytoplasm] (inhibited by coniferin [cytoplasm], UDP [cytoplasm]); UDPG:coniferyl alcohol glucosyltransferase (inhibited by p-chloromercuribenzoate); UDP-glucose:scopoletin O-β-D-glucosyltransferase

This is the pathway coniferin metabolism

Identifier: PWY-116
